A compound

Properties
Formula: C18H23NO3
Exact mass: 301.1678
Mol weight: 301.38

The compound described above: Dobutamine
KEGG compound C06967

Comment
Same as: D03879

Cross-references
CAS: 34368-04-2
PubChem: 9181
ChEBI: 4670
J-GLOBAL: J244.475E
